ZSCAN25: pathway-derived functional interactions
Reactome functional interaction network. Organism: Homo sapiens.

- ZSCAN25 is acted on by [expression control] CTCFL, GABPA, SP2.